Pathway: selenocysteinyl-tRNA(Sec) biosynthesis
Organism: Geobacillus kaustophilus (strain HTA426)

Class: Aminoacyl-tRNA biosynthesis

Sub-pathway: L-seryl-tRNA(Sec) from L-serine and tRNA(Sec)
Step 1 of 1: Serine--tRNA ligase, gene serS (GK0013), UniProt Q5L3Y0, EC 6.1.1.11
  tRNA(Ser) + L-serine + ATP = L-seryl-tRNA(Ser) + AMP + diphosphate + H(+) [RHEA:12292]
  tRNA(Sec) + L-serine + ATP = L-seryl-tRNA(Sec) + AMP + diphosphate + H(+) [RHEA:42580]
  Location: Cytoplasm
  Function: Catalyzes the attachment of serine to tRNA(Ser). Is also able to aminoacylate tRNA(Sec) with serine, to form the misacylated tRNA L-seryl-tRNA(Sec), which will be further converted into selenocysteinyl-tRNA(Sec).
  Evidence for the pathway: by sequence model
